# 17beta-Hydroxy-A-norandrost-3(5)-en-2-one propionate
KEGG compound C15409

## Properties
* Formula: C21H30O3
* Exact mass: 330.2195
* Mol weight: 330.46

## Cross-references
* PubChem: 17396406
* ChEBI: 79910
* J-GLOBAL: J2.794.391H
